Pathway figure: Menaquinone Synthesis is Critical for Maintaining Mycobacterial Viability During Exponential Growth and Recovery from Non-Replicating Persistence
Paper: Menaquinone Synthesis is Critical for Maintaining Mycobacterial Viability During Exponential Growth and Recovery from Non-Replicating Persistence. Rakesh K. Dhiman, et al. Mol Microbiol. ;72(1):85-97. PMC4747042, F1

Caption: Panel A: Architecture of selected aerobic respiratory pathways in mycobacteria. Panel B: Biosynthetic pathway for menaquinone in E. coli. Enzyme names are indicated in bold. C: Structure of the major menaquinone species found in mycobacteria, MK-9 (II-H2) (); calculated monoisotopic mass = 786.63148. Menaquinones are identified by the length and chemical structure of prenyl chain, the predominant form of menaquinone in mycobacteria has 9 isoprene units with the second one being saturated (indicated by the arrow). Hence this menaquinone is identified as MK-9 (II-H2). The fully unsaturated version is known as MK-9 and has a calculated monoisotopic mass of 784.61583
